MNXR169032: reaction in the MetaNetX namespace

Reaction: oxidized [electron-transfer flavoprotein] + (9Z)-octadecenoyl-CoA = reduced [electron-transfer flavoprotein] + (2E,9Z)-octadecadienoyl-CoA
Not balanced or not checked.

The same reaction in each source database:
- Rhea 47300: oxidized [electron-transfer flavoprotein] + (9Z)-octadecenoyl-CoA + H(+) = (2E,9Z)-octadecadienoyl-CoA + reduced [electron-transfer flavoprotein]
